T-box(Cys) regulon
Clostridium sp. OhILAs, RegPrecise 3

Biological process: Amino acid metabolism
Effector: Cys-tRNA
Regulator family: RF00230
Regulog: T-box(Cys) - Clostridiaceae
Regulator type: RNA regulatory element
Size: 2 genes in 1 operons
Method: comparative genomics reconstruction; positions are relative to the first gene's start codon

Regulated operons:
Operon cysE-cysS
  Element: AAAAAGCGAAGAACA... at -315 (score 107.5)
  cysE (Clos_0468): Serine acetyltransferase (EC 2.3.1.30)
  cysS (Clos_0469): Cysteinyl-tRNA synthetase (EC 6.1.1.16)
